S1PR1: pathway-derived functional interactions
Reactome functional interaction network. Organism: Homo sapiens.

- S1PR1 acts on [activation, same reaction] MAPK3.
- S1PR1 acts on [activation] ADCY1, BLK, FGR, FYN, GRB2, HCK, JAK2, LCK, LYN, MAPK1, PIK3C2G, PIK3CA, PIK3R1, PLCB2, PLCG1, RAC1, RHOA, SHC1, SRC, YES1.
- S1PR1 is acted on by [expression control] GATA2.
- S1PR1 is functionally linked, without direction, to [same complex, shared input] GNAI1, GNAI2, GNAI3, GNAO1, GNAZ, PDGFB, PDGFRB.
- S1PR1 is functionally linked, without direction, to [same complex] GNGT1.